Reaction: pre-mycofactocin (MNXM1115706) + NH4(+) (MNXM729302) = 5-[(4-hydroxyphenyl)methyl]-3-imino-4,4-dimethylpyrrolidin-2-one (MNXM1115708) + H(+) (MNXM1) + H2O (WATER)
Mass and charge balanced.

The same reaction in each source database:
- KEGG: 5-[(4-Hydroxyphenyl)methyl]-3-imino-4,4-dimethylpyrrolidin-2-one + H2O <=> 5-[(4-Hydroxyphenyl)methyl]-4,4-dimethylpyrrolidine-2,3-dione + Ammonia
- MetaCyc: 5-[(4-hydroxyphenyl)methyl]-3-imino-4,4-dimethylpyrrolidin-2-one + H2O + H+ => PMFT + ammonium
- Rhea: 5-[(4-hydroxyphenyl)methyl]-3-imino-4,4-dimethylpyrrolidin-2-one + H2O + H(+) = pre-mycofactocin + NH4(+)

Names: pre-mycofactocin synthase
EC numbers: 1.4.3.26 (pre-mycofactocin synthase)
Source identifiers: KEGG R12686, MetaCyc RXN-21243, Rhea 65516
MetaNetX MNXR194450
